Pathway figure: Pathogenic Cascades in Lysosomal Disease – Why so Complex?
Paper: Pathogenic Cascades in Lysosomal Disease – Why so Complex?. Steven U. Walkley. J Inherit Metab Dis. ;32(2):181-189. PMC2682782, F1

Caption: Schematic summarizing the concept of the lysosome as a central element in the greater lysosomal system of neurons with links to the endocytic streams from somadendritic and axonal domains, and to the macroautophagy stream and its close allies, the ubiquitin-proteosomal system (UPS) and chaperone-mediated autophagy (CMA) components. What flows into this system must also leave in some form, depicted here as the salvage pathway with delivery to the Golgi/TGN, mitochondria, and other sites in the cell. The complexity of the disease cascades in lysosomal disorders is conjectured to emanate in part from disruption of these interrelated components of the greater lysosomal system, as described in the text. (EE, early endosome; RE, recycling endosome; LE, late endosome; LY, lysosome; SE, signaling endosome; AV, autophagic vacuole; ER, endoplasmic reticulum).
